A drug

[Properties]
- Formula: C15H14N8O5S4. HCl. H2O
- Exact mass: 567.9842
- Mol weight: 569.07

[Efficacy]
- Antibacterial, Cell wall biosynthesis inhibitor

[Targets]
- penicillin binding protein

[Pathways of the targets]
- Peptidoglycan biosynthesis (ko00550)

[Interactions]
- Drug interaction

[Class]
- Antibacterial
- DG01710  beta-Lactam antibiotic
- DG01714  Cephalosporin skeleton group
- DG01488  Cephem
- DG01804  Oxyimino beta-lactam

The drug described above: Cefmatilen hydrochloride hydrate (JAN)
KEGG drug D01961

[Classification]
- Drug groups > Antibacterial > DG01710  beta-Lactam antibiotic > DG01714  Cephalosporin skeleton group > DG01488  Cephem
- Drug groups > Antibacterial > DG01804  Oxyimino beta-lactam
- Antimicrobials > Antibacterials > Cell wall biosynthesis inhibitor, beta-lactam > Other cephalosporin

[Comment]
- Cephalosporins

[Cross-references]
- CAS: 154776-45-1
- PubChem: 7849023
- LigandBox: D01961
